Regulon: SdhR2 regulon
Organism: Pelobacter propionicus DSM 2379
Source: RegPrecise 3
Regulator type: Transcription factor
Size: 8 genes in 3 operons
Method: comparative genomics reconstruction; positions are relative to the first gene's start codon
Biological process: Tricarboxylic acid cycle
Regulator family: GntR/Others
Regulator locus tag: Ppro_2970
Regulog: SdhR2 - Desulfuromonadales

Regulated operons:
Operon Ppro_0472-Ppro_0323-Ppro_0324-Ppro_0325
  Site: CTGTATGCTGTATACAA at -68 (score 5.9)
  Ppro_0472 (Ppro_0322): Pyruvate:ferredoxin oxidoreductase, gamma subunit (EC 1.2.7.1)
  Ppro_0323: Pyruvate:ferredoxin oxidoreductase, gamma subunit (EC 1.2.7.1) / Pyruvate:ferredoxin oxidoreductase, delta subunit (EC 1.2.7.1)
  Ppro_0324: Pyruvate:ferredoxin oxidoreductase, alpha subunit (EC 1.2.7.1)
  Ppro_0325: Pyruvate:ferredoxin oxidoreductase, beta subunit (EC 1.2.7.1)
Operon Gura_4160-Gura_4159-galE
  Site: TTGTATACTGTATGCAA at -180 (score 6.5)
  Gura_4160 (Ppro_2971): K+ transport systems, NAD-binding component
  Gura_4159 (Ppro_2972): Sugar phosphate isomerases/epimerases
  galE (Ppro_2973): UDP-glucose 4-epimerase (EC 5.1.3.2)
Operon sdhR2
  Site: TTGCATACAGTATACAA at -47 (score 6.5)
  sdhR2 (Ppro_2970): Transcriptional regulator of central carbohydrate metabolism, GntR family
